EC 3.1.3.2, acid phosphatase (SABIO-RK enzyme)
Other names: glycerophosphatase; phosphomonoesterase; phosphate-monoester phosphohydrolase (acid optimum); acid phosphomonoesterase; acid monophosphatase; acid phosphohydrolase; acid phosphomonoester hydrolase; uteroferrin; acid nucleoside diphosphate phosphatase; orthophosphoric-monoester phosphohydrolase (acid optimum)
Class: Hydrolases > Acting on ester bonds > Phosphoric monoester hydrolases

Reactions measured:
- ATP + H2O <-> ADP + Phosphate
- H2O + Diphosphate <-> 2 Phosphate
- H2O + GMP <-> Phosphate + Guanosine
- H2O + UTP <-> Phosphate + UDP
- H2O + CDP <-> Phosphate + CMP
- H2O + CTP <-> Phosphate + CDP
- H2O + UMP <-> Phosphate + Uridine
- H2O + CMP <-> Phosphate + Cytidine
- ADP + H2O <-> Phosphate + AMP
- H2O + dAMP <-> Phosphate + Deoxyadenosine
- H2O + AMP <-> Phosphate + Adenosine
- H2O + dGMP <-> Phosphate + Deoxyguanosine
- H2O + Adenosine 3'-phosphate <-> Phosphate + Adenosine
- H2O + Guanosine 3'-phosphate <-> Phosphate + Guanosine
- H2O + GDP <-> Phosphate + GMP
- H2O + UDP <-> Phosphate + UMP
- H2O + dCMP <-> Phosphate + 2'-Deoxycytidine
- H2O + Uridine 3'-phosphate <-> Phosphate + Uridine
- H2O + dUMP <-> Phosphate + 2'-Deoxyuridine
- H2O + Cytidine 3'-phosphate <-> Phosphate + Cytidine
- Phosphoenolpyruvate + H2O <-> Pyruvate + Phosphate
- H2O + D-Glucose 6-phosphate <-> Phosphate + D-Glucose
- H2O + D-Glucose 1-phosphate <-> Phosphate + D-Glucose
- H2O + GTP <-> Phosphate + GDP
- H2O + Riboflavin-5-phosphate <-> Phosphate + Riboflavin
- H2O + Orthophosphoric monoester <-> Phosphate + Alcohol
- H2O + sn-Glycerol 3-phosphate <-> Phosphate + Glycerol
- H2O + Glycerol 2-phosphate <-> Phosphate + Glycerol
- Glycerate 3-phosphate + H2O <-> Phosphate + D-Glycerate
- 2-Phospho-D-glycerate + H2O <-> Phosphate + D-Glycerate
- H2O + 2-Deoxy-D-glucose 6-phosphate <-> Phosphate + 2-Deoxy-D-glucose
- H2O + 4-Nitrophenyl phosphate <-> Phosphate + p-Nitrophenol
- H2O + Choline phosphate <-> Phosphate + Choline
- H2O + beta-Naphthyl phosphate <-> Phosphate + beta-Naphthol
- H2O + Phenolic phosphate <-> Phosphate + Phenol
- H2O + 4-Methylumbelliferyl phosphate <-> Phosphate + 4-Methylumbelliferone
- H2O + 2-Deoxy-D-glucono-1,5-lactone <-> Phosphate + Deoxyadenosine
- H2O + 2'-Deoxycytidine 3'-phosphate <-> Phosphate + Deoxyguanosine
- H2O + 2'-Deoxyguanosine 3'-phosphate <-> Phosphate + 2'-Deoxyuridine
- H2O + 2'-Deoxyadenosine 3'-phosphate <-> Phosphate + 2'-Deoxycytidine
- H2O + Ribose 5-phosphate <-> Phosphate + Ribose
- H2O + Glucose 6-phosphate <-> Phosphate + Glucose
- H2O + Thymolphthalein monophosphate <-> Phosphate + Thymolphthalein
- H2O + alpha-Naphthyl phosphate <-> Phosphate + alpha-Naphthol
- H2O + 2'-Deoxyadenosine 3'-phosphate <-> Phosphate + Deoxyadenosine
- H2O + 2'-Deoxyguanosine 3'-phosphate <-> Phosphate + Deoxyguanosine
- H2O + 2'-Deoxyuridine 3'-phosphate <-> Phosphate + 2'-Deoxyuridine
- H2O + 2'-Deoxycytidine 3'-phosphate <-> Phosphate + 2'-Deoxycytidine
- H2O + 6-Phosphogluconate <-> Phosphate + Gluconate
- H2O + Phosphotyrosine <-> Phosphate + Tyrosine
- H2O + Phenolphthalein diphosphate <-> 2 Phosphate + Phenolphthalein
- H2O + Tetrapolyphosphate <-> Phosphate + Triphosphate
- H2O + dTTP <-> Phosphate + TDP
- H2O + TDP <-> Phosphate + Thiamine monophosphate
- H2O + Fructose 6-phosphate <-> Phosphate + Fructose
- H2O + O-Phospho-L-serine <-> Phosphate + Serine
- H2O + o-Carboxyphenyl phosphate <-> Phosphate + Salicylate
- H2O + L-Threonine O-3-phosphate <-> Phosphate + L-Threonine
- H2O + NADPH <-> Phosphate + NADH
- H2O + 1-Phospho-D-glycerate <-> Phosphate + D-Glycerate
- H2O + D-Fructose 1,6-bisphosphate <-> Phosphate + D-Fructose monophosphate
- H2O + Adenosine 2'-phosphate <-> Phosphate + Adenosine